A KEGG ortholog group

## Functional classification
- KEGG Orthology (KO) > Brite Hierarchies > Protein families: genetic information processing > Ubiquitin system
- Enzymes > 2. Transferases > 2.3  Acyltransferases > 2.3.2  Aminoacyltransferases > 2.3.2.27  RING-type E3 ubiquitin transferase
- Ubiquitin system > Ubiquitin ligases (E3) > Single Ring-finger type E3 > Other single Ring-finger type E3

The ortholog described above: E3 ubiquitin-protein ligase RNF103
KEGG ortholog K15695
Symbol: RNF103, KF1
EC: 2.3.2.27

## Genes in model organisms
- Homo sapiens (human): RNF103
- Mus musculus (house mouse): Rnf103
- Rattus norvegicus (rat): Rnf103
- Danio rerio (zebrafish): rnf103

## References
- Maruyama Y et al. Ubiquitin ligase Kf-1 is involved in the endoplasmic reticulum-associated degradation pathway. Biochem Biophys Res Commun 374:737-41 (2008) PMID:18675248
